Flame Retardants
Oryctolagus cuniculus, Comparative Toxicogenomics Database, MeSH D005411

Flame Retardants results in decreased expression of protein:
- CCND1, CCNE1, CDK2, CDK4 (PMID 18952254)

Flame Retardants results in increased expression of protein:
- CDKN1A, CDKN1B (PMID 18952254)
